Curated chemical-gene interactions, Comparative Toxicogenomics Database
Organism: organism not stated

The compound results in decreased expression of mRNA:
- CXCL8 (PMID 18193101)
- PHOSPHO1 (PMID 19543559)

The compound results in decreased activity of protein:
- CYP2C19 (PMID 11274899)
- CYP3A4 (PMID 16988209)

The compound results in decreased expression of protein:
- CXCL8 (PMID 18193101)

The compound results in increased expression of:
- CYP1A2 (PMID 8930576)

Interactions in context:
- the compound inhibits the reaction [CXCL1 protein results in increased expression of HMOX1 protein] (PMID 19628634)
- tin protoporphyrin IX inhibits the reaction [the compound inhibits the reaction [CXCL1 protein results in increased expression of HMOX1 protein]] (PMID 19628634)
- CYP2C19 protein results in increased metabolism of the compound (PMID 15370958, 19814645)
- CYP3A4 protein results in increased metabolism of the compound (PMID 15370958)

Compound: Lansoprazole (MeSH D064747)
